EC 6.2.1.33: 4-chlorobenzoate--CoA ligase

Class: Ligases (EC 6.-.-.-) > Forming carbon-sulfur bonds (EC 6.2.-.-) > Acid--thiol ligases (EC 6.2.1.-)
Reaction catalysed:
- 4-chlorobenzoate + ATP + CoA = 4-chlorobenzoyl-CoA + AMP + diphosphate
Rhea reactions: 4-chlorobenzoate + ATP + CoA = 4-chlorobenzoyl-CoA + AMP + diphosphate (RHEA:23220)
Comments:
- Part of the bacterial 2,4-dichlorobenzoate degradation pathway.
Cofactors recorded on its proteins: Mg(2+) (3)
Pathways recorded on its proteins:
- Xenobiotic degradation; 4-chlorobenzoate degradation; 4-hydroxybenzoate from 4-chlorobenzoate (3)

Swiss-Prot proteins (3 in 2 organisms):
- Arthrobacter sp: fcbA1 (P86831), fcbA2 (P86832)
- Pseudomonas sp. (strain CBS-3): A5JTM6
